ENG: innate immunity interactions
Curated in InnateDB. Organism: Homo sapiens.

- Complex of 6 interactors (physical association). cross-linking study, chondrocyte, PMID 18333754
- EGR1 interacts with ENG (physical association; ENG dna). chromatin immunoprecipitation assay, lymphocyte, chronic myeloid leukemia cell line, PMID 20690147
- ENG interacts with ACVRL1 (physical association). anti tag coimmunoprecipitation, chondrocyte, PMID 18333754; anti tag coimmunoprecipitation, kidney cell line, PMID 16785228; coimmunoprecipitation, endothelial cell, umbilical vein endothelial cell line, PMID 16785228; anti tag coimmunoprecipitation, fibroblast, kidney, PMID 15702480; coimmunoprecipitation, PMID 10767348; affinity chromatography technology, PMID 15702480; anti bait coimmunoprecipitation, PMID 23868260
- ENG interacts with ARRB2 (physical association). anti tag coimmunoprecipitation, kidney cell line, PMID 17540773; anti tag coimmunoprecipitation, kidney cell line, PMID 18775991; anti tag coimmunoprecipitation, PMID 22940691
- ENG interacts with Arrb2 (physical association). coimmunoprecipitation, endothelial cell, embryonic cell line, PMID 17540773; coimmunoprecipitation, endothelial cell, embryonic cell line, PMID 18775991
- ENG interacts with TGFBR2 (physical association). anti tag coimmunoprecipitation, kidney cell line, PMID 16785228; anti tag coimmunoprecipitation, fibroblast, kidney cell line, PMID 12015308; affinity chromatography technology, PMID 12015308; affinity chromatography technology, PMID 9872992; affinity chromatography technology, PMID 15702480
- ENG interacts with TGFBR3 (physical association). coimmunoprecipitation, kidney cell line, PMID 16785228
- GIPC1 interacts with ENG (physical association). anti tag coimmunoprecipitation, endothelial cell, embryonic cell line, PMID 18775991
- HIF1A interacts with ENG (physical association). electrophoretic mobility supershift assay, PMID 12228247
- Phosphorylation of ENG by ACVRL1 (phosphorylation reaction; ACVRL1 as enzyme, ENG as enzyme target). in-gel kinase assay, kidney cell line, PMID 16785228
- Phosphorylation of ENG by TGFBR1 (phosphorylation reaction; TGFBR1 as enzyme, ENG as enzyme target). in-gel kinase assay, fibroblast, kidney cell line, PMID 12015308
- TGFB1 interacts with ENG (physical association). competition binding, monocyte, histiocytic lymphoma cell, PMID 8655583; affinity chromatography technology, PMID 1326540
- TGFBR1 interacts with ENG (physical association). anti tag coimmunoprecipitation, kidney cell line, PMID 16785228; anti tag coimmunoprecipitation, fibroblast, kidney cell line, PMID 12015308; affinity chromatography technology, PMID 12015308; affinity chromatography technology, PMID 9872992; affinity chromatography technology, PMID 18974388; affinity chromatography technology, PMID 15702480; anti bait coimmunoprecipitation, PMID 23868260
- TRIP6 physically interacts with ENG (physical interaction). two hybrid, PMID 15148318; coimmunoprecipitation, endothelial cell, umbilical vein endothelial cell line, PMID 15148318; anti tag coimmunoprecipitation, fibroblast, kidney, PMID 15148318